MNXR154684: Hydrogenperoxidereductase(AOP,apicoplast)

Reaction: Antioxidant protein(oxidized) + 2 H2O = Antioxidant protein(reduced) + H2O2
Not balanced or not checked.

The same reaction in each source database:
- BiGG AOPRXc (Hydrogenperoxidereductase(AOP,apicoplast)): 2 H2O H2O + Antioxidant protein(oxidized) = Hydrogen peroxide + Antioxidant protein(reduced)
